ZNF311 (Homo sapiens): relations recorded in Comparative Toxicogenomics Database
Pathway Commons computed the links between genes from records about chemicals. Many just mean that two genes share a chemical or a treatment in the cited papers.

ZNF311 is affected by Arsenic [PMID 25304211]; CGP 52608 [PMID 28238834]; amiodarone [PMID 19774075]; avobenzone [PMID 31016361]; benzo[a]pyrene [PMID 27901495]; fulvestrant [PMID 31601247]; trichostatin A [PMID 24935251]; valproic acid [PMID 24935251].
ZNF311 is in a complex with RORA.